MNXR178808: TRANS-RXNAVI-26433.ce.brachyexp.N-ACETYL-D-MANNOSAMINE_N-ACETYL-D-MANNOSAMINE

Reaction: N-acetyl-beta-D-mannosamine [side 1] = N-acetyl-beta-D-mannosamine [side 2]
Mass and charge balanced. Transport between compartments.
Compounds:
- N-acetyl-beta-D-mannosamine (MNXM731438; chebi:63154), C8H15NO6, charge 0, SMILES CC(=O)N[C@H]1[C@@H](O)[C@H](O)[C@@H](CO)O[C@H]1O

The same reaction in each source database:
- ModelSEED rxn29482 (TRANS-RXNAVI-26433.ce.brachyexp.N-ACETYL-D-MANNOSAMINE_N-ACETYL-D-MANNOSAMINE): N-acetyl-beta-D-mannosamine [outside] = N-acetyl-beta-D-mannosamine [inside]
